Reaction: erythritol + ATP = H(+) + ADP + D-erythritol 4-phosphate
Mass and charge balanced.
Compounds:
- erythritol (MNXM1371602; chebi:17113), C4H10O4, charge 0, SMILES OC[C@@H](O)[C@@H](O)CO
- ATP (MNXM3; chebi:30616), C10H12N5O13P3, charge -4, SMILES NC1=NC=NC2=C1N=CN2[C@@H]1O[C@H](COP(=O)([O-])OP(=O)([O-])OP(=O)([O-])[O-])[C@@H](O)[C@H]1O
- H(+) (MNXM1; mnx:PROTON), H, charge 1, SMILES [H+]
- ADP (MNXM40333; chebi:456216), C10H12N5O10P2, charge -3, SMILES NC1=NC=NC2=C1N=CN2[C@@H]1O[C@H](COP(=O)([O-])OP(=O)([O-])[O-])[C@@H](O)[C@H]1O
- D-erythritol 4-phosphate (MNXM4547; chebi:57508), C4H9O7P, charge -2, SMILES O=P([O-])([O-])OC[C@@H](O)[C@@H](O)CO

The same reaction in each source database:
- KEGG: ATP + Erythritol <=> ADP + D-Erythritol 4-phosphate
- MetaCyc: erythritol + ATP => D-erythritol 4-phosphate + ADP + H+
- Rhea: erythritol + ATP = D-erythritol 4-phosphate + ADP + H(+)
- ModelSEED: ATP + Phycite = ADP + H+ + D-Erythritol 4-phosphate

Names: ATP:erythritol 4-phosphotransferase; R02430; erythritol kinase; erythritol kinase (phosphorylating); erythritol kinase (D-erythritol 4-phosphate-forming)
EC numbers: 2.7.1.27 (erythritol kinase (D-erythritol 4-phosphate-forming))
Source identifiers: KEGG R02430, MetaCyc ERYTHRITOL-KINASE-RXN, Rhea 20708, ModelSEED rxn01754
MetaNetX MNXR107502
